Under stressful conditions, several intracellular signals regulate hemi-channels (HCs) opening
Cardiac Connexin-43 Hemichannels and Pannexin1 Channels: Provocative Antiarrhythmic Targets. Katarina Andelova, et al. Int J Mol Sci. 2021 Jan;22(1):260. PMC7795512, F2

Under stressful conditions, several intracellular signals regulate hemi-channels (HCs) opening. Activated HCs enables release of signaling molecules to the extracellular environment. Therefore, it acts as a paracrine and autocrine communication pathway. HCs mediated ATP release is important in the purinergic signaling which is so important in cardiac pathophysiology. It may also be implicated in arrhythmogenesis (see text for details). Abbreviations: ICS—intracellular space, ECS—extracellular space, gcx—glycocalyx.

Candidate Homo sapiens genes, from OCR of the figure and alias matching: GJA8, PANX1
